Reaction: sinapyl alcohol:NADP+ oxidoreductase
KEGG reaction R03918

[Equation]
Sinapyl alcohol + NADP+ <=> Sinapoyl aldehyde + NADPH + H+

[Compounds]
  NADPH (C00005, C21H30N7O17P3)
  NADP+ (C00006, C21H29N7O17P3)
  H+ (C00080, H)
  Sinapyl alcohol (C02325, C11H14O4)
  Sinapoyl aldehyde (C05610, C11H12O4)

[Substrate-product pairs]
  NADPH / NADP+ (RC00001)
  Sinapyl alcohol / Sinapoyl aldehyde (RC00649)

[Pathways]
  Phenylpropanoid biosynthesis (map00940)
  Metabolic pathways (map01100)
  Biosynthesis of secondary metabolites (map01110)

[Modules]
  Monolignol biosynthesis, phenylalanine/tyrosine => monolignol (M00039)

[Enzymes]
  cinnamyl-alcohol dehydrogenase (EC 1.1.1.195)

[Orthologs]
  cinnamyl-alcohol dehydrogenase (CAD, K00083): Arabidopsis CAD1, CAD2, CAD3, ATCAD4, CAD5, CAD6, ELI3-1, ELI3-2, CAD9
  cinnamyl-alcohol dehydrogenase (K22395): Arabidopsis AT1G30760, MEE23

[Cross-references]
  RHEA: 45707
